ATP:dADP phosphotransferase
KEGG reaction R01137

[Equation]
ATP + dADP <=> ADP + dATP

[Compounds]
  ATP (C00002, C10H16N5O13P3)
  ADP (C00008, C10H15N5O10P2)
  dATP (C00131, C10H16N5O12P3)
  dADP (C00206, C10H15N5O9P2)

[Substrate-product pairs]
  ATP / ADP (RC00002)
  dATP / dADP (RC00002)

[Pathways]
  Purine metabolism (map00230)
  Metabolic pathways (map01100)
  Nucleotide metabolism (map01232)

[Modules]
  Deoxyribonucleotide biosynthesis, ADP/GDP/CDP/UDP => dATP/dGTP/dCTP/dUTP (M00053)

[Enzymes]
  nucleoside-diphosphate kinase (EC 2.7.4.6)

[Orthologs]
  nucleoside-diphosphate kinase (ndk, NME, K00940): human NME6, NME7, NME1, NME2, NME3, NME4, NME1-NME2, NME5; budding yeast YNK1; Arabidopsis NDPK1, NDPK3, AT4G23900, NDPK2; E. coli ndk
  adenylate/nucleoside-diphosphate kinase (AK9, K18533): human AK9

[Cross-references]
  RHEA: 27677
